EC 7.6.2.1: P-type phospholipid transporter (BRENDA) (part 6 of 9)
Reaction: ATP + H2O + phospholipid [side 1] = ADP + phosphate + phospholipid [side 2]

Localisation (continued):
- Golgi apparatus (loss of AP-1 markedly increases Drs2p trafficking to the plasma membrane, but does not perturb retrieval of Drs2p from the early endosome back to the trans Golgi network, AP-1 is required at the trans Golgi network to sort Drs2p out of the exocytic pathway, presumably for delivery to the early endosome); Saccharomyces cerevisiae [Liu 2008b]
- Golgi apparatus (trans Golgi network); Saccharomyces cerevisiae [Chen 2006]
- Golgi membrane; Saccharomyces cerevisiae [Natarajan 2004, Chen 2006]
- Golgi membrane (Cdc50p-Drs2p complex); Saccharomyces cerevisiae [Noji 2006]
- Golgi membrane (Drs2p and Dnf3p); Saccharomyces cerevisiae [Devaux 2006]
- intracellular; Homo sapiens [Zachowski 1989]
- lipid particle; Bos taurus, Homo sapiens [Ding 2000, Middelkoop 1989]
- membrane; Meriones unguiculatus, Homo sapiens, Saccharomyces cerevisiae, Escherichia coli, Mus musculus, Bos taurus [Castegna 2004, Razmara 2007, Liu 2007, Poulsen 2008, Masuda 2008, Eckford 2010, Barber 2009, Coleman 2009]
- membrane (endomembrane localization of class 2 and 6 P4-ATPases, overview. ATP9A is localized to the early/recycling endosomes but not late endosomes and to the trans-Golgi network rather than the cis-Golgi. Unlike ATP9A, ATP9B is localized exclusively to the perinuclear region but not on EEA1-positive early endosomes); Homo sapiens [Takatsu 2011]
- membrane (of rod outer segment); Bos taurus [Hessel 2000]
- membrane (trans-Golgi network membranes); Saccharomyces cerevisiae [Muthusamy 2009]
- membrane (transmembrane protein); Mus musculus, Homo sapiens, Caenorhabditis elegans [Sahu 2007]
- microsome; Rattus norvegicus, Saccharomyces cerevisiae [Fuchs 1997, Papadopulos 2007]
- mitochondrial inner membrane; Homo sapiens [Sahu 2007]
- mitochondrial membrane; Homo sapiens [Liu 2008a]
- nucleus (PLSCR1); Mus musculus [Sahu 2007]
- nucleus (PLSCR1 containing a nuclear localization signal); Homo sapiens [Sahu 2007]
- nucleus (although predominantly a plasma membrane protein, PLSCR1 can also be imported into the nucleus, nuclear co-localization of PLSCR1 and DNA topoisomerase IIalpha); Homo sapiens [Wyles 2007]
- photoreceptor outer segment (rod); Bos taurus [Hessel 2000]
- plasma membrane; Homo sapiens, Leishmania donovani, Bos taurus, Mus musculus, Caenorhabditis elegans, Saccharomyces cerevisiae, Spinacia oleracea, Cricetulus griseus, Rattus norvegicus, Arabidopsis thaliana, Leishmania sp. [Vermeulen 1996, Morris 1993, Beleznay 1997, Bartosz 1994, Auland 1994a, Auland 1994b, Perez-Victoria 2003, Hessel 2000, Camberg 2005, Verhoeven 2006, Sahu 2007, Paterson 2006, Smriti 2007, Zuellig 2007, Morita 2007, Stevens 2007, Leung 2007, Alder-Baerens 2006, Furuta 2007, Wang 2007, Chen 2006, Sahu 2008, Eckford 2008, Folmer 2009, Riekhof 2009]
- plasma membrane; further papers [Krijnen 2010, Takagi 2012, Sebastian 2012, Kim 2011, Nilsson 2011, Ansari 2015, Perandres-Lopez 2018, Roland 2016a, Takada 2018, Vestergaard 2015, Yamamoto 2017, Tanaka 2016, Takatsu 2017, Botella 2016, Yamagami 2015, Roland 2016b, Wang 2018]
- plasma membrane (ALA1 is targeted to the plasma membrane and following association in the endoplasmic reticulum with an ALIS protein beta-subunit); Arabidopsis thaliana [Lopez-Marques 2012]
- plasma membrane (CDC50A and CDC50B are pivotal factors in the trafficking of ATP8B1 to the plasma membrane and thus may be essential determinants of ATP8B1-related disease); Homo sapiens [Regev 2007]
- plasma membrane (Dnf1p and Dnf2p); Saccharomyces cerevisiae [Pomorski 2003, Devaux 2006]
- plasma membrane (LdMT and LdRos3); Leishmania donovani [Perez-Victoria 2006]
- plasma membrane (Lem3p-Dnf1p complex); Saccharomyces cerevisiae [Noji 2006]
- plasma membrane (although predominantly a plasma membrane protein, PLSCR1 can also be imported into the nucleus); Homo sapiens [Wyles 2007]
- plasma membrane (canalicular and basolateral); Rattus norvegicus [Fuchs 1997]
- plasma membrane (cell cycle control protein CDC50A associates with and recruits P4-ATPase ATP8A1 to the plasma membrane); Cricetulus griseus [Kato 2013]
- plasma membrane (cytosolic leaflet of the plasma membrane); Homo sapiens [Tyurina 2007]
- plasma membrane (internalization of Dnf1p from the plasma membrane uses an NPFXD endocytosis signal and its recognition by Sla1p, part of an endocytic coat/adaptor complex with clathrin, Pan1p, Sla2p/End4p, and End3p); Saccharomyces cerevisiae [Liu 2007]
- plasma membrane (localization requires an interaction with cell cycle control protein CDC50A); Homo sapiens [Naito 2015]
- plasma membrane (localization requires an interaction with cell cycle control protein CDC50A. Depletion of CDC50A causes isoform ATP10A to be retained at the endoplasmic reticulum and abrogates the increased phosphatidylcholine flipping activity observed by expression of ATP10A); Homo sapiens [Naito 2015]
- plasma membrane (loss of AP-1 markedly increases Drs2p trafficking to the plasma membrane, but does not perturb retrieval of Drs2p from the early endosome back to the trans Golgi network); Saccharomyces cerevisiae [Liu 2008b]
- plasma membrane (plasma membrane); Homo sapiens [Daleke 2000, Devaux 1990]
- plasma membrane (preparation of microparticles for in vitro assay); Homo sapiens [Wolfs 2005]
- plasma membrane (the enzyme localizes to the plant plasma membrane and has a strict requirement for an ALIS protein beta-subunit to exit the endoplasmic reticulum); Arabidopsis thaliana [Lopez-Marques 2012]
- secretory granule; Mus musculus [Paterson 2006]
- secretory vesicle (post-Golgi, Drs2p is incorporated into the low-density class of secretory vesicles); Saccharomyces cerevisiae [Alder-Baerens 2006]
- synaptosome; Meriones unguiculatus [Castegna 2004]
- trans-Golgi network (ATP9A localizes to endosomes and the trans-Golgi network, whereas ATP9B localizes exclusively to the trans-Golgi network. The N-terminal cytoplasmic region ofATP9B is required for its Golgi localization); Homo sapiens [Takatsu 2011]
- trans-Golgi network transport vesicle (Cdc50p and Drs2p are localized to the trans-Golgi network and late endosome); Saccharomyces cerevisiae [Saito 2004]
- vesicle (proteoliposome); Saccharomyces cerevisiae, Rattus norvegicus [Sanyal 2008, Sanyal 2009]

Source tissue:
- PLSCR1 is not detected in the brain; Homo sapiens, Mus musculus [Sahu 2007]
- PLSCR3 is not detected in the brain; Homo sapiens [Sahu 2007]
- PLSCR4 is not expressed in peripheral blood lymphocytes; Mus musculus, Homo sapiens [Sahu 2007]
- distribution of isozyme expression in different cells, overview; Mus musculus [Soupene 2006]
- expression mainly during development; Homo sapiens [Onat 2013]
- localization study by immunofluorescence microscopy; Homo sapiens, Bos taurus [Coleman 2009]
- no endogenous ABCB4 activity in HEK-293 cells; Homo sapiens [Morita 2007]
- A-549 cell; Homo sapiens [Smith 2012]
- adrenal gland; Bos taurus [Tang 1996]
- aorta (epithelial cells); Bos taurus [Daleke 2000]
- blood platelet; Homo sapiens [Devaux 2006, Razmara 2007, Leung 2007, Sebastian 2012, Kim 2011]
- blood platelet (the enzyme is only active in the platelet fraction which does expose phosphatidylserine, and is inactive int he platelet fraction not exposing phosphatidylserine, overview); Homo sapiens [Wolfs 2005]
- blood platelet (the enzyme occurs only in the platelet fraction which does not expose phosphatidylserine); Homo sapiens [Wolfs 2005]
- brain; Bos taurus, Mus musculus, Homo sapiens [Daleke 2000, Ding 2000, Soupene 2006, Onat 2013, Wang 2018]
- brain (low distribution in brain); Mus musculus [Folmer 2009]
- brain (synaptosomes); Homo sapiens [Daleke 2000]
- brain (the ATP10C demonstrates imprinted, preferential maternal expression in brain); Homo sapiens [Herzing 2001]
- Caco-2 cell; Homo sapiens [Barta 2008, van der Mark 2016]
- Calu-3 cell; Homo sapiens [van der Mark 2016]
- cardiomyoblast; Rattus norvegicus [Krijnen 2010]
- cardiomyocyte (adult ventricular); Rattus norvegicus [Krijnen 2010]
- cerebellum; Homo sapiens [Onat 2013]
- CHO cell; Cricetulus griseus [Smith 2012]
- CHRB30 cell; Cricetulus griseus [Eckford 2008]
- colonic adenocarcinoma cell; Homo sapiens [Barta 2008]
- colonic carcinoma cell; Homo sapiens [van der Mark 2016]
- embryo; Caenorhabditis elegans [Wang 2007]
- endothelial cell; Homo sapiens [Devaux 2006]
- epithelial cell; Homo sapiens, Mus musculus [Daleke 2000, Folmer 2009]
- erythroblast; Mus musculus [Soupene 2006]
- erythrocyte; Homo sapiens, Mus musculus [Vermeulen 1996, Morris 1993, Beleznay 1997, Bartosz 1994, Daleke 2000, Devaux 1990, Auland 1994a, Auland 1994b, Middelkoop 1989, Connor 1991, Devaux 2006, Camberg 2005, Verhoeven 2006, Sahu 2007, Smriti 2007, Soupene 2006, Sebastian 2012, Kleinegris 2012]
- erythrocyte (inside-out erythrocytes are prepared); Homo sapiens [Zachowski 1989]
- erythrocyte (sickle and healthy. Normally-hydrated sickle erythrocytes without external phosphatidylserine have active APLT and inactive phospholipid scramblase. phosphatidylserine-exposing sickle erythrocytes show inhibited APLT and active phospholipid scramblase. Sickle reticulocytes have active APLT and active phospholipid scramblase independent of external phosphatidylserine. Sickle erythrocytes dehydrated in vivo show the highest proportion of phosphatidylserine-exposing erythrocytes and markedly inhibited APLT. Normal and sickle erythrocytes dehydrated in vitro have moderately decreased APLT. Rehydration results in significant recovery of APLT in erythrocytes previously dehydrated in vitro, but not in sickle erythrocytes dehydrated in vivo); Homo sapiens [Barber 2009]
- erythroid progenitor cell; Mus musculus [Soupene 2006]
- fetus; Mus musculus [Siggs 2011]
- fibroblast; Homo sapiens [Daleke 2000, Devaux 2006]
- Friend erythroleukemia cell line; Mus musculus [Soupene 2006]
- H9c2 cell (neonatal rat cardiomyoblasts); Rattus norvegicus [Krijnen 2010]
- HeLa cell; Homo sapiens [Liu 2008a, Takatsu 2011, Lee 2015, Naito 2015, Tanaka 2016, Takatsu 2017]
- hepatocyte; Homo sapiens, Rattus norvegicus [Daleke 2000, Fuchs 1997]
- hepatocyte (canalicular membrane); Homo sapiens [Morita 2007]
- HL-60 cell (promyelocytic leukemia cells); Homo sapiens [Tyurina 2007]
- intestinal epithelial cell; Homo sapiens [van der Mark 2016]
- intestine (TAT-1 is differentially spliced during development, isozyme TAT-1C-specific splicing occurs in the intestine); Caenorhabditis elegans [Nilsson 2011]
- kidney; Mus musculus [Wang 2018]
- leaf; Spinacia oleracea, Arabidopsis thaliana [Sahu 2008, Botella 2016]
- liver; Bos taurus, Rattus norvegicus, Mus musculus [Devaux 1990, Fuchs 1997, Chang 2004, Devaux 2006, Vishwakarma 2005, Folmer 2009, Sanyal 2009, Siggs 2011, Wang 2018]
- lymphocyte; Homo sapiens [Daleke 2000]
- lymphocyte (peripheral blood); Mus musculus, Homo sapiens [Sahu 2007]
- osteoblast; Homo sapiens [Devaux 2006]
- ovary cell line; Mesocricetus auratus [Romsicki 2001]
- pancreas (high distribution in pancreas); Mus musculus [Folmer 2009]
- pancreatic islet (the predominant P4 ATPases in pure pancreatic beta cells and pancreatic islets are ATP8B1, ATP8B2, and ATP9A); Homo sapiens [Ansari 2015]
- pancreatic islet (the predominant P4 ATPases in pure pancreatic beta cells and pancreatic islets are ATP8B1, ATP8B2, and ATP9A. ATP8B1 and CDC50A are highly concentrated in insulin secretory granules); Rattus norvegicus [Ansari 2015]
- pancreatic islet (the predominant P4 ATPases in pure pancreatic beta cells and pancreatic islets are ATP8B1, ATP8B2, and ATP9A. ATP9A is concentrated in plasma membrane); Homo sapiens [Ansari 2015]
- pancreatic islet (the predominant P4 ATPases in pure pancreatic beta cells and pancreatic islets are ATP8B1, ATP8B2, and ATP9A. Isoform ATP8B1 is highly concentrated in insulin secretory granules); Homo sapiens [Ansari 2015]
- pheochromocytoma cell; Homo sapiens [Daleke 2000]
- photoreceptor cell (disc membranes); Mus musculus, Homo sapiens, Bos taurus [Coleman 2009]
- pulmonary epithelial cell; Homo sapiens [van der Mark 2016]
- reticulocyte (expression analysis of isozymes Atp8a1 and flippase in reticulocytes, overview); Mus musculus [Soupene 2006]
- retina; Mus musculus [Wang 2018]
- retina (outer segment disc membranes of rod and cone photoreceptor cells); Mus musculus [Coleman 2009]
- retina (outer segment disc membranes of rod and cone photoreceptor cells, high expression of atp8a2); Homo sapiens, Bos taurus [Coleman 2009]
- small intestine (high distribution in small intestine); Mus musculus [Folmer 2009]
- spermatid (ATP8B3 is expressed only in germ cells, especially in haploid spermatids); Mus musculus [Gong 2009]
- spermatozoon; Homo sapiens [Daleke 2000]
- T-84 cell; Homo sapiens [van der Mark 2016]
- testis; Mus musculus [Coleman 2009, Wang 2018]
- testis (exclusively expressed in testes); Mus musculus [Gong 2009]
- testis (high expression of atp8a2); Homo sapiens, Bos taurus [Coleman 2009]
- V-79 cell; Cricetulus griseus [Smith 2012]

References:
[Vermeulen 1996] Vermeulen, W.P.; Briede, J.J.; Roelofsen, B. Manipulation of the phosphatidylethanolamine pool in the human red cell membrane affects its Mg-ATPase activity (1996), Mol. Membr. Biol., 13, 95-102.
[Morris 1993] Morris, M.B.; Auland, M.E.; Xu, Y.H.; Roufogalis, B.D. Characterization of the Mg2+-ATPase activity of the human erythrocyte membrane (1993), Biochem. Mol. Biol. Int., 31, 823-832.
[Beleznay 1997] Beleznay, Z.; Zachowski, A.; Devaux, P.F.; Ott, P. Characterization of the correlation between ATP-dependent aminophospholipid translocation and Mg2+-ATPase activity in red blood cell membranes (1997), Eur. J. Biochem., 243, 58-65.
[Bartosz 1994] Bartosz, G.; Batosz, M.; Sokal, A.; Gebicki, J.M. Stimulation of erythrocyte membrane Mg2+-ATPase activity by dinitrophenol and other membrane-disturbing agents (1994), Biochem. Mol. Biol. Int., 34, 521-529.
[Daleke 2000] Daleke, D.L.; Lyles, J.V. Identification and purification of aminophospholipid flippases (2000), Biochim. Biophys. Acta, 1486, 108-127.
[Devaux 1990] Devaux, P.F.; Zachowski, A.; Morrot, G.; Cribier, S.; Fellmann, P.; Geldwerth, D.; Bitbol, M.; Herve, P. Control of the transmembrane phospholipid distribution in eukaryotic cells by aminophospholipid translocase (1990), Biotechnol. Appl. Biochem., 12, 517-522.
[Auland 1994a] Auland, M.E.; Morris, M.B.; Roufogalis, B.D. Separation and characterization of two Mg2+-ATpase activities from human erythrocyte membrane (1994), Arch. Biochem. Biophys., 312, 272-277.
[Auland 1994b] Auland, M.E.; Roufogalis, B.D.; Devaux, P.F.; Zachowski, A. Reconstitution of ATP-dependent aminophospholipid translocation in proteoliposomes (1994), Proc. Natl. Acad. Sci. USA, 91, 10938-10942.
[Tang 1996] Tang, X.; Halleck, M.S.; Schlegel, R.A.; Williamson, P. A subfamily of P-type ATPase with aminophospholipid transporting activity (1996), Science, 272, 1495-1497.
[Ding 2000] Ding, J.; Wu, Z.; Crider, B.P.; Ma, Y.; LI, X.; Slaughter, C.; Gong, L.; Xie, X.S. Identification and functional expression of four isoforms of ATPase II, the putative aminophospholipid translocase (2000), J. Biol. Chem., 275, 23378-13386.
[Middelkoop 1989] Middelkoop, E.; van der Hoek, E.E.; Bevers, E.M.; Comfurius, P.; Slotboom, A.J.; op den Kamp, J.A.F.; Lubin, B.H.; Zwaal, R.F.A.; Roelofsen, B. Involvement of ATP-dependent aminophospholipid translocation in maintaining phospholipid asymmetry in diamide-treated human erythrocytes (1989), Biochim. Biophys. Acta, 981, 151-160.
[Connor 1991] Connor, J.; Schroit, A.J. Transbilayer, movement of phosphatidylserine in erythrocytes. Inhibitors of aminophospholipid transport block the association of photolabeled lipid to its transporter (1991), Biochim. Biophys. Acta, 1066, 37-42.
[Herzing 2001] Herzing, L.B.; Kim, S.J.; Cook, E.H., Jr.; Ledbetter, D.H. The human aminophospholipid-transporting ATPase gene ATP10C maps adjacent to UBE3A and exhibits similar imprinted expression (2001), Am. J. Hum. Genet., 68, 1501-1505.
[Romsicki 2001] Romsicki, Y.; Sharom, F.J. Phospholipid flippase activity of the reconstituted P-glycoprotein multidrug transporter (2001), Biochemistry, 40, 6937-6947.
[Castegna 2004] Castegna, A.; Lauderback, C.M.; Mohmmad-Abdul, H.; Butterfield, D.A. Modulation of phospholipid asymmetry in synaptosomal membranes by the lipid peroxidation products, 4-hydroxynonenal and acrolein: implications for Alzheimer's disease (2004), Brain Res., 1004, 193-197.
[Perez-Victoria 2003] Perez-Victoria, F.J.; Gamarro, F.; Ouellette, M.; Castanys, S. Functional cloning of the miltefosine transporter: A novel P-type phospholipid translocase from Leishmania involved in drug resistance (2003), J. Biol. Chem., 278, 49965-49971.
[Pomorski 2003] Pomorski, T.; Lombardi, R.; Riezman, H.; Devaux, P.F.; van Meer, G.; Holthuis, J.C.M. Drs2p-related P-type ATPases Dnf1p and Dnf2p are required for phospholipid translocation across the yeast plasma membrane and serve a role in endocytosis (2003), Mol. Biol. Cell, 14, 1240-1254.
[Saito 2004] Saito, K.; Fujimura-Kamada, K.; Furuta, N.; Kato, U.; Umeda, M.; Tanaka, K. Cdc50p, a protein required for polarized growth, associates with the Drs2p P-type ATPase implicated in phospholipid translocation in Saccharomyces cerevisiae (2004), Mol. Biol. Cell, 15, 3418-3432.
[Fuchs 1997] Fuchs, M.; Carey, M.C.; Cohen, D.E. Evidence for an ATP-independent long-chain phosphatidylcholine translocator in hepatocyte membranes (1997), Am. J. Physiol. Gastrointest. Liver Physiol., 273, 1312-1319.
[Noji 2006] Noji, T.; Yamamoto, T.; Saito, K.; Fujimura-Kamada, K.; Kondo, S.; Tanaka, K. Mutational analysis of the Lem3p-Dnf1p putative phospholipid-translocating P-type ATPase reveals novel regulatory roles for Lem3p and a carboxyl-terminal region of Dnf1p independent of the phospholipid-translocating activity of Dnf1p in yeast (2006), Biochem. Biophys. Res. Commun., 344, 323-331.
[Chang 2004] Chang, Q.L.; Gummadi, S.N.; Menon, A.K. Chemical modification identifies two populations of glycerophospholipid flippase in rat liver ER (2004), Biochemistry, 43, 10710-10718.
[Wolfs 2005] Wolfs, J.L.; Comfurius, P.; Rasmussen, J.T.; Keuren, J.F.; Lindhout, T.; Zwaal, R.F.; Bevers, E.M. Activated scramblase and inhibited aminophospholipid translocase cause phosphatidylserine exposure in a distinct platelet fraction (2005), Cell. Mol. Life Sci., 62, 1514-1525.
[Devaux 2006] Devaux, P.F.; Lopez-MOntero, I.; Bryde, S. Proteins involved in lipid translocation in eukaryotic cells (2006), Chem. Phys. Lipids, 141, 119-132.
[Hessel 2000] Hessel, E.; Herrmann, A.; Müller, P.; Schmetkamp, P.P.M.; Hofmann, K.P. The transbilayer distribution of phospholipids in disc membranes is a dynamic equilibrium. Evidence for rapid flip and flop movement (2000), Eur. J. Biochem., 267, 1473-1483.
[Camberg 2005] Camberg, J.L.; Sandkvist, M. Molecular analysis of the Vibrio cholerae type II secretion ATPase EpsE (2005), J. Bacteriol., 187, 249-256.
[Vishwakarma 2005] Vishwakarma, R.A.; Vehring, S.; Mehta, A.; Sinha, A.; Pomorski, T.; Herrmann, A.; Menon, A.K. New fluorescent probes reveal that flippase-mediated flip-flop of phosphatidylinositol across the endoplasmic reticulum membrane does not depend on the stereochemistry of the lipid (2005), Org. Biomol. Chem., 3, 1275-1283.
[Natarajan 2004] Natarajan, P.; Wang, J.; Hua, Z.; Graham, T.R. Drs2p-coupled aminophospholipid translocase activity in yeast Golgi membranes and relationship to in vivo function (2004), Proc. Natl. Acad. Sci. USA, 101, 10614-10619.
[Verhoeven 2006] Verhoeven, A.J.; Hilarius, P.M.; Dekkers, D.W.; Lagerberg, J.W.; de Korte, D. Prolonged storage of red blood cells affects aminophospholipid translocase activity (2006), Vox Sang., 91, 244-251.
[Sahu 2007] Sahu, S.K.; Gummadi, S.N.; Manoj, N.; Aradhyam, G.K. Phospholipid scramblases: an overview (2007), Arch. Biochem. Biophys., 462, 103-114.
[Paterson 2006] Paterson, J.K.; Renkema, K.; Burden, L.; Halleck, M.S.; Schlegel, R.A.; Williamson, P.; Daleke, D.L. Lipid specific activation of the murine P4-ATPase Atp8a1 (ATPase II) (2006), Biochemistry, 45, 5367-5376.
[Smriti 2007] Smriti, T.; Nemergut, E.C.; Daleke, D.L. ATP-dependent transport of phosphatidylserine analogues in human erythrocytes (2007), Biochemistry, 46, 2249-2259.
[Liu 2008a] Liu, J.; Epand, R.F.; Durrant, D.; Grossman, D.; Chi, N.W.; Epand, R.M.; Lee, R.M. Role of phospholipid scramblase 3 in the regulation of tumor necrosis factor-alpha-induced apoptosis (2008), Biochemistry, 47, 4518-4529.
[Soupene 2006] Soupene, E.; Kuypers, F.A. Identification of an erythroid ATP-dependent aminophospholipid transporter (2006), Br. J. Haematol., 133, 436-438.
[Razmara 2007] Razmara, M.; Hu, H.; Masquelier, M.; Li, N. Glycoprotein IIb/IIIa blockade inhibits platelet aminophospholipid exposure by potentiating translocase and attenuating scramblase activity (2007), Cell. Mol. Life Sci., 64, 999-1008.
[Zuellig 2007] Zuellig, S.; Neukomm, L.J.; Jovanovic, M.; Charette, S.J.; Lyssenko, N.N.; Halleck, M.S.; Reutelingsperger, C.P.; Schlegel, R.A.; Hengartner, M.O. Aminophospholipid translocase TAT-1 promotes phosphatidylserine exposure during C. elegans apoptosis (2007), Curr. Biol., 17, 994-999.
[Regev 2007] Regev, R.; Katzir, H.; Yeheskely-Hayon, D.; Eytan, G.D. Modulation of P-glycoprotein-mediated multidrug resistance by acceleration of passive drug permeation across the plasma membrane (2007), FEBS J., 274, 6204-6214.
[Morita 2007] Morita, S.Y.; Kobayashi, A.; Takanezawa, Y.; Kioka, N.; Handa, T.; Arai, H.; Matsuo, M.; Ueda, K. Bile salt-dependent efflux of cellular phospholipids mediated by ATP binding cassette protein B4 (2007), Hepatology, 46, 188-199.
[Perez-Victoria 2006] Perez-Victoria, F.J.; Sanchez-Canete, M.P.; Castanys, S.; Gamarro, F. Phospholipid translocation and miltefosine potency require both L. donovani miltefosine transporter and the new protein LdRos3 in Leishmania parasites (2006), J. Biol. Chem., 281, 23766-23775.
[Papadopulos 2007] Papadopulos, A.; Vehring, S.; Lopez-Montero, I.; Kutschenko, L.; Stoeckl, M.; Devaux, P.F.; Kozlov, M.; Pomorski, T.; Herrmann, A. Flippase activity detected with unlabeled lipids by shape changes of giant unilamellar vesicles (2007), J. Biol. Chem., 282, 15559-15568.
[Stevens 2007] Stevens, H.C.; Nichols, J.W. The proton electrochemical gradient across the plasma membrane of yeast is necessary for phospholipid flip (2007), J. Biol. Chem., 282, 17563-17567.
[Tyurina 2007] Tyurina, Y.Y.; Basova, L.V.; Konduru, N.V.; Tyurin, V.A.; Potapovich, A.I.; Cai, P.; Bayir, H.; Stoyanovsky, D.; Pitt, B.R.; Shvedova, A.A.; Fadeel, B.; Kagan, V.E. Nitrosative stress inhibits the aminophospholipid translocase resulting in phosphatidylserine externalization and macrophage engulfment: implications for the resolution of inflammation (2007), J. Biol. Chem., 282, 8498-8509.
[Leung 2007] Leung, R.; Gwozdz, A.M.; Wang, H.; Bang, K.W.; Packham, M.A.; Freedman, J.; Rand, M.L. Persistence of procoagulant surface expression on activated human platelets: involvement of apoptosis and aminophospholipid translocase activity (2007), J. Thromb. Haemost., 5, 560-570.
[Alder-Baerens 2006] Alder-Baerens, N.; Lisman, Q.; Luong, L.; Pomorski, T.; Holthuis, J.C. Loss of P4 ATPases Drs2p and Dnf3p disrupts aminophospholipid transport and asymmetry in yeast post-Golgi secretory vesicles (2006), Mol. Biol. Cell, 17, 1632-1642.
[Furuta 2007] Furuta, N.; Fujimura-Kamada, K.; Saito, K.; Yamamoto, T.; Tanaka, K. Endocytic recycling in yeast is regulated by putative phospholipid translocases and the Ypt31p/32p-Rcy1p pathway (2007), Mol. Biol. Cell, 18, 295-312.
[Liu 2007] Liu, K.; Hua, Z.; Nepute, J.A.; Graham, T.R. Yeast P4-ATPases Drs2p and Dnf1p are essential cargos of the NPFXD/Sla1p endocytic pathway (2007), Mol. Biol. Cell, 18, 487-500.
[Liu 2008b] Liu, K.; Surendhran, K.; Nothwehr, S.F.; Graham, T.R. P4-ATPase requirement for AP-1/clathrin function in protein transport from the trans-Golgi network and early endosomes (2008), Mol. Biol. Cell, 19, 3525-3535.
[Wang 2007] Wang, X.; Wang, J.; Gengyo-Ando, K.; Gu, L.; Sun, C.L.; Yang, C.; Shi, Y.; Kobayashi, T.; Shi, Y.; Mitani, S.; Xie, X.S.; Xue, D. C. elegans mitochondrial factor WAH-1 promotes phosphatidylserine externalization in apoptotic cells through phospholipid scramblase SCRM-1 (2007), Nat. Cell Biol., 9, 541-549.
[Wyles 2007] Wyles, J.P.; Wu, Z.; Mirski, S.E.; Cole, S.P. Nuclear interactions of topoisomerase II alpha and beta with phospholipid scramblase 1 (2007), Nucleic Acids Res., 35, 4076-4085.
[Chen 2006] Chen, S.; Wang, J.; Muthusamy, B.; Liu, K.; Zare, S.; Andersen, R.J.; Graham, T.R. Roles for the Drs2p-Cdc50p complex in protein transport and phosphatidylserine asymmetry of the yeast plasma membrane (2006), Traffic, 7, 1503-1517.
[Sahu 2008] Sahu, S.K.; Gummadi, S.N. Flippase activity in proteoliposomes reconstituted with Spinacea oleracea endoplasmic reticulum membrane proteins: evidence of biogenic membrane flippase in plants (2008), Biochemistry, 47, 10481-10490.
[Eckford 2008] Eckford, P.D.; Sharom, F.J. Interaction of the P-glycoprotein multidrug efflux pump with cholesterol: effects on ATPase activity, drug binding and transport (2008), Biochemistry, 47, 13686-13698.
[Sanyal 2008] Sanyal, S.; Frank, C.G.; Menon, A.K. Distinct flippases translocate glycerophospholipids and oligosaccharide diphosphate dolichols across the endoplasmic reticulum (2008), Biochemistry, 47, 7937-7946.
[Folmer 2009] Folmer, D.E.; Elferink, R.P.; Paulusma, C.C. P4 ATPases - Lipid flippases and their role in disease (2009), Biochim. Biophys. Acta, 1791, 628-635.
[Riekhof 2009] Riekhof, W.R.; Voelker, D.R. The yeast plasma membrane P4-ATPases are major transporters for lysophospholipids (2009), Biochim. Biophys. Acta, 179, 620-627.
[Poulsen 2008] Poulsen, L.R.; Lopez-Marques, R.L.; Palmgren, M.G. Flippases: still more questions than answers (2008), Cell. Mol. Life Sci., 65, 3119-3125.
[Masuda 2008] Masuda, M.; Nakai, E.; Mizutani, T. Study of oxidized lipids as endogenous substrates of P-gp (ABCB1) (2008), Drug Metab. Lett., 2, 238-244.
[Muthusamy 2009] Muthusamy, B.P.; Raychaudhuri, S.; Natarajan, P.; Abe, F.; Liu, K.; Prinz, W.A.; Graham, T.R. Control of protein and sterol trafficking by antagonistic activities of a P4-ATPase and oxysterol binding protein homologue (2009), Mol. Biol. Cell, 20, 2920-2931.
[Barta 2008] Barta, C.A.; Sachs-Barrable, K.; Feng, F.; Wasan, K.M. Effects of monoglycerides on P-glycoprotein: modulation of the activity and expression in Caco-2 cell monolayers (2008), Mol. Pharm., 5, 863-875.
[Sanyal 2009] Sanyal, S.; Menon, A.K. Specific transbilayer translocation of dolichol-linked oligosaccharides by an endoplasmic reticulum flippase (2009), Proc. Natl. Acad. Sci. USA, 106, 767-772.
[Gong 2009] Gong, E.Y.; Park, E.; Lee, H.J.; Lee, K. Expression of Atp8b3 in murine testis and its characterization as a testis specific P-type ATPase (2009), Reproduction, 137, 345-351.
[Eckford 2010] Eckford, P.D.; Sharom, F.J. The reconstituted Escherichia coli MsbA protein displays lipid flippase activity (2010), Biochem. J., 429, 195-203.
[Barber 2009] Barber, L.A.; Palascak, M.B.; Joiner, C.H.; Franco, R.S. Aminophospholipid translocase and phospholipid scramblase activities in sickle erythrocyte subpopulations (2009), Br. J. Haematol., 146, 447-455.
[Coleman 2009] Coleman, J.A.; Kwok, M.C.; Molday, R.S. Localization, purification, and functional reconstitution of the P4-ATPase Atp8a2, a phosphatidylserine flippase in photoreceptor disc membranes (2009), J. Biol. Chem., 284, 32670-32679.
[Krijnen 2010] Krijnen, P.A.; Sipkens, J.A.; Molling, J.W.; Rauwerda, J.A.; Stehouwer, C.D.; Muller, A.; Paulus, W.J.; van Nieuw Amerongen, G.P.; Hack, C.E.; Verhoeven, A.J.; van Hinsbergh, V.W.; Niessen, H.W. Inhibition of Rho-ROCK signaling induces apoptotic and non-apoptotic PS exposure in cardiomyocytes via inhibition of flippase (2010), J. Mol. Cell. Cardiol., 49, 781-790.
[Takagi 2012] Takagi, K.; Iwamoto, K.; Kobayashi, S.; Horiuchi, H.; Fukuda, R.; Ohta, A. Involvement of Golgi-associated retrograde protein complex in the recycling of the putative Dnf aminophospholipid flippases in yeast (2012), Biochem. Biophys. Res. Commun., 417, 490-494.
[Sebastian 2012] Sebastian, T.T.; Baldridge, R.D.; Xu, P.; Graham, T.R. Phospholipid flippases: Building asymmetric membranes and transport vesicles (2012), Biochim. Biophys. Acta, 1821, 1068-1077.
[Takatsu 2011] Takatsu, H.; Baba, K.; Shima, T.; Umino, H.; Kato, U.; Umeda, M.; Nakayama, K.; Shin, H.W. ATP9B, a P4-ATPase (a putative aminophospholipid translocase), localizes to the trans-Golgi network in a CDC50 protein-independent manner (2011), J. Biol. Chem., 286, 38159-38167.
[Smith 2012] Smith, B.A.; ONeil, E.J.; Lampkins, A.J.; Johnson, J.R.; Lee, J.J.; Cole, E.L.; Smith, B.D. Evaluation of fluorescent phosphatidylserine substrates for the aminophospholipid flippase in mammalian cells (2012), J. Fluoresc., 22, 93-101.
[Siggs 2011] Siggs, O.M.; Arnold, C.N.; Huber, C.; Pirie, E.; Xia, Y.; Lin, P.; Nemazee, D.; Beutler, B. The P4-type ATPase ATP11C is essential for B lymphopoiesis in adult bone marrow (2011), Nat. Immunol., 12, 434-440.
[Lopez-Marques 2012] Lopez-Marques, R.L.; Poulsen, L.R.; Palmgren, M.G. A putative plant aminophospholipid flippase, the Arabidopsis P4 ATPase ALA1, localizes to the plasma membrane following association with a beta-subunit (2012), PLoS ONE, 7, e33042.
[Kim 2011] Kim, J.E.; Han, M.; Hanl, K.S.; Kim, H.K. Vitamin E inhibition on platelet procoagulant activity: involvement of aminophospholipid translocase activity (2011), Thromb. Res., 127, 435-442.
[Nilsson 2011] Nilsson, L.; Jonsson, E.; Tuck, S. Caenorhabditis elegans numb inhibits endocytic recycling by binding TAT-1 aminophospholipid translocase (2011), Traffic, 12, 1839-1849.
[Lee 2015] Lee, S.; Uchida, Y.; Wang, J.; Matsudaira, T.; Nakagawa, T.; Kishimoto, T.; Mukai, K.; Inaba, T.; Kobayashi, T.; Molday, R.S.; Taguchi, T.; Arai, H. Transport through recycling endosomes requires EHD1 recruitment by a phosphatidylserine translocase (2015), EMBO J., 34, 669-688.
[Onat 2013] Onat, O.E.; Gulsuner, S.; Bilguvar, K.; Nazli Basak, A.; Topaloglu, H.; Tan, M.; Tan, U.; Gunel, M.; Ozcelik, T. Missense mutation in the ATPase, aminophospholipid transporter protein ATP8A2 is associated with cerebellar atrophy and quadrupedal locomotion (2013), Eur. J. Hum. Genet., 21, 281-285.
[Kleinegris 2012] Kleinegris, M.C.; Koek, G.H.; Mast, K.; Mestrom, E.H.; Wolfs, J.L.; Bevers, E.M. Ribavirin-induced externalization of phosphatidylserine in erythrocytes is predominantly caused by inhibition of aminophospholipid translocase activity (2012), Eur. J. Pharmacol., 693, 1-6.
[Kato 2013] Kato, U.; Inadome, H.; Yamamoto, M.; Emoto, K.; Kobayashi, T.; Umeda, M. Role for phospholipid flippase complex of ATP8A1 and CDC50A proteins in cell migration (2013), J. Biol. Chem., 288, 4922-4934.
[Naito 2015] Naito, T.; Takatsu, H.; Miyano, R.; Takada, N.; Nakayama, K.; Shin, H.W. Phospholipid flippase ATP10A translocates phosphatidylcholine and is involved in plasma membrane dynamics (2015), J. Biol. Chem., 290, 15004-15017.
[Ansari 2015] Ansari, I.U.; Longacre, M.J.; Paulusma, C.C.; Stoker, S.W.; Kendrick, M.A.; MacDonald, M.J. Characterization of P4 ATPase phospholipid translocases (flippases) in human and rat pancreatic beta cells: their gene silencing inhibits insulin secretion (2015), J. Biol. Chem., 290, 23110-23123.
[Perandres-Lopez 2018] Perandres-Lopez, R.; Sanchez-Canete, M.P.; Gamarro, F.; Castanys, S. Functional role of highly conserved residues of the N-terminal tail and first transmembrane segment of a P4-ATPase (2018), Biochem. J., 475, 887-899 .
[van der Mark 2016] van der Mark, V.A.; de Jonge, H.R.; Chang, J.C.; Ho-Mok, K.S.; Duijst, S.; Vidovic, D.; Carlon, M.S.; Oude Elferink, R.P.; Paulusma, C.C. The phospholipid flippase ATP8B1 mediates apical localization of the cystic fibrosis transmembrane regulator (2016), Biochim. Biophys. Acta, 1863, 2280-2288 .
[Roland 2016a] Roland, B.; Graham, T. Decoding P4-ATPase substrate interactions (2016), Crit. Rev. Biochem. Mol. Biol., 51, 513-527 .
[Takada 2018] Takada, N.; Naito, T.; Inoue, T.; Nakayama, K.; Takatsu, H.; Shin, H.W. Phospholipid-flipping activity of P4-ATPase drives membrane curvature (2018), EMBO J., 37, pii: e97705 .
[Vestergaard 2015] Vestergaard, A.L.; Mikkelsen, S.A.; Coleman, J.A.; Molday, R.S.; Vilsen, B.; Andersen, J.P. Specific mutations in mammalian P4-ATPase ATP8A2 catalytic subunit entail differential glycosylation of the accessory CDC50A subunit (2015), FEBS Lett., 589, 3908-3914 .
[Yamamoto 2017] Yamamoto, T.; Fujimura-Kamada, K.; Shioji, E.; Suzuki, R.; Tanaka, K. Cfs1p, a novel membrane protein in the PQ-loop family, is involved in phospholipid flippase functions in yeast (2017), G3 (Bethesda), 7, 179-192 .
[Tanaka 2016] Tanaka, Y.; Ono, N.; Shima, T.; Tanaka, G.; Katoh, Y.; Nakayama, K.; Takatsu, H.; Shin, H.W. The phospholipid flippase ATP9A is required for the recycling pathway from the endosomes to the plasma membrane (2016), Mol. Biol. Cell, 27, 3883-3893 .
[Takatsu 2017] Takatsu, H.; Takayama, M.; Naito, T.; Takada, N.; Tsumagari, K.; Ishihama, Y.; Nakayama, K.; Shin, H.W. Phospholipid flippase ATP11C is endocytosed and downregulated following Ca2+-mediated protein kinase C activation (2017), Nat. Commun., 8, 1423 .
[Botella 2016] Botella, C.; Sautron, E.; Boudiere, L.; Michaud, M.; Dubots, E.; Yamaryo-Botte, Y.; Albrieux, C.; Marechal, E.; Block, M.A.; Jouhet, J. ALA10, a phospholipid flippase, controls FAD2/FAD3 desaturation of phosphatidylcholine in the ER and affects chloroplast lipid composition in Arabidopsis thaliana (2016), Plant Physiol., 170, 1300-1314 .
[Yamagami 2015] Yamagami, K.; Yamamoto, T.; Sakai, S.; Mioka, T.; Sano, T.; Igarashi, Y.; Tanaka, K. Inositol depletion restores vesicle transport in yeast phospholipid flippase mutants (2015), PLoS ONE, 10, e0120108 .
[Roland 2016b] Roland, B.P.; Graham, T.R. Directed evolution of a sphingomyelin flippase reveals mechanism of substrate backbone discrimination by a P4-ATPase (2016), Proc. Natl. Acad. Sci. USA, 113, E4460-E4466 .
[Wang 2018] Wang, J.; Molday, L.L.; Hii, T.; Coleman, J.A.; Wen, T.; Andersen, J.P.; Molday, R.S. Proteomic analysis and functional characterization of P4-ATPase phospholipid flippases from murine tissues (2018), Sci. Rep., 8, 10795 .
[Zachowski 1989] Zachowski, A.; Henry, J.P.; Devaux, P.F. Control of transmembrane lipid asymmetry in chromaffin granules by an ATP-dependent protein (1989), Nature, 340, 75-76 .